Disease: Crohn disease
Species: Mus musculus
Database: PhosphoSitePlus disease-associated sites

Proteins with increased modification (1):
- Foxp3 (forkhead box P3): T175-p increased; S19-p increased; PMID 23853094
